OptFlux repository model iYali4: Aminoacyl-tRNA biosynthesis
Organism: Yarrowia lipolytica CLIB122
26 reactions and 26 genes.

- L-alanine_C3H7NO2 + ATP_C10H16N5O13P3 + tRNA(Ala) → AMP_C10H14N5O7P + diphosphate_H4O7P2 + Ala-tRNA(Ala)_C13H22NO11PR2(C5H8O6PR)n in the cytoplasm. alanyl-tRNA synthetase (EC 6.1.1.7), encoded by YALI0B04180g.
- ATP_C10H16N5O13P3 + L-arginine_C6H14N4O2 + tRNA(Arg) → AMP_C10H14N5O7P + diphosphate_H4O7P2 + Arg-tRNA(Arg)_C21H33N9O11PR(C5H8O6PR)n in the cytoplasm. arginyl-tRNA synthetase (EC 6.1.1.19), encoded by YALI0E17985g.
- ATP_C10H16N5O13P3 + L-arginine_C6H14N4O2 + tRNA(Arg), mitchondrial → AMP_C10H14N5O7P + diphosphate_H4O7P2 + Arg-tRNA(Arg)_C21H33N9O11PR(C5H8O6PR)n in the mitochondrion. arginyl-tRNA synthetase (EC 6.1.1.19), encoded by YALI0E17985g.
- ATP_C10H16N5O13P3 + L-asparagine_C4H8N2O3 + tRNA(Asn) → AMP_C10H14N5O7P + diphosphate_H4O7P2 + Asn-tRNA(Asn)_C14H23N2O12PR2(C5H8O6PR)n in the cytoplasm. Asparaginyl-tRNA synthetase (EC 6.1.1.22), encoded by YALI0E05005g.
- ATP_C10H16N5O13P3 + L-asparagine_C4H8N2O3 + tRNA(Asn), mitchondrial → AMP_C10H14N5O7P + diphosphate_H4O7P2 + Asn-tRNA(Asn)_C14H23N2O12PR2(C5H8O6PR)n in the mitochondrion. asparaginyl-tRNA synthetase, miotchondrial (EC 6.1.1.22), encoded by YALI0E04939g.
- ATP_C10H16N5O13P3 + L-aspartate_C4H7NO4 + tRNA(Asp) → AMP_C10H14N5O7P + diphosphate_H4O7P2 + Asp-tRNA(Asp)_C14H22NO13PR2(C5H8O6PR)n in the cytoplasm. Aspartyl-tRNA synthetase (EC 6.1.1.12), encoded by YALI0D22264g.
- ATP_C10H16N5O13P3 + L-aspartate_C4H7NO4 + tRNA(Asp), mitchondrial → AMP_C10H14N5O7P + diphosphate_H4O7P2 + Asp-tRNA(Asp)_C14H22NO13PR2(C5H8O6PR)n in the mitochondrion. Aspartyl-tRNA synthetase (EC 6.1.1.12), encoded by YALI0F26433g.
- ATP_C10H16N5O13P3 + L-cysteine_C3H7NO2S + tRNA(Cys) → AMP_C10H14N5O7P + diphosphate_H4O7P2 + Cys-tRNA(Cys)_C18H26N6O11PSR(C5H8O6PR)n in the cytoplasm. cysteinyl-tRNA synthetase (EC 6.1.1.16), encoded by YALI0D15268g.
- L-glutamine_C5H10N2O3 + ATP_C10H16N5O13P3 + tRNA(Gln) → AMP_C10H14N5O7P + diphosphate_H4O7P2 + Gln-tRNA(Gln)_C20H29N7O12PR(C5H8O6PR)n in the cytoplasm. glutaminyl-tRNA synthetase (EC 6.1.1.18), encoded by YALI0C03674g.
- L-glutamate_C5H9NO4 + ATP_C10H16N5O13P3 + tRNA(Glu) → AMP_C10H14N5O7P + diphosphate_H4O7P2 + Glu-tRNA(Glu)_C20H28N6O13PR(C5H8O6PR)n in the cytoplasm. glutamyl-tRNA synthetase (EC 6.1.1.17), encoded by YALI0E28468g.
- L-glutamate_C5H9NO4 + ATP_C10H16N5O13P3 + tRNA(Glu), mitchondrial → AMP_C10H14N5O7P + diphosphate_H4O7P2 + Glu-tRNA(Glu)_C20H28N6O13PR(C5H8O6PR)n in the mitochondrion. glutamyl-tRNA synthetase (EC 6.1.1.17), encoded by YALI0E17919g.
- ATP_C10H16N5O13P3 + L-glycine_C2H5NO2 + tRNA(Gly) → AMP_C10H14N5O7P + diphosphate_H4O7P2 + Gly-tRNA(Gly)_C12H20NO11PR2(C5H8O6PR)n in the cytoplasm. glycyl-tRNA synthetase (EC 6.1.1.14), encoded by YALI0E14597g.
- ATP_C10H16N5O13P3 + L-histidine_C6H9N3O2 + tRNA(His) → AMP_C10H14N5O7P + diphosphate_H4O7P2 + His-tRNA(His)_C16H24N3O11PR2(C5H8O6PR)n in the cytoplasm. histidyl-tRNA synthetase (EC 6.1.1.21), encoded by YALI0E13123g.
- ATP_C10H16N5O13P3 + L-histidine_C6H9N3O2 + tRNA(His), mitchondrial → AMP_C10H14N5O7P + diphosphate_H4O7P2 + His-tRNA(His)_C16H24N3O11PR2(C5H8O6PR)n in the mitochondrion. histidyl-tRNA synthetase (EC 6.1.1.21), encoded by YALI0E13123g.
- ATP_C10H16N5O13P3 + L-lysine_C6H14N2O2 + tRNA(Lys) → AMP_C10H14N5O7P + diphosphate_H4O7P2 + Lys-tRNA(Lys) in the cytoplasm. lysyl-tRNA synthetase (EC 6.1.1.6), encoded by YALI0F16291g.
- ATP_C10H16N5O13P3 + L-lysine_C6H14N2O2 + tRNA(Lys), mitchondrial → AMP_C10H14N5O7P + diphosphate_H4O7P2 + Lys-tRNA(Lys) in the mitochondrion. lysyl-tRNA synthetase (EC 6.1.1.6), encoded by YALI0D23639g.
- L-methionine_C5H11NO2S + ATP_C10H16N5O13P3 + tRNA(Met) → AMP_C10H14N5O7P + diphosphate_H4O7P2 + Met-tRNA(Met)_C20H30N6O11PSR(C5H8O6PR)n in the cytoplasm. methionyl-tRNA synthetase (EC 6.1.1.10), encoded by YALI0F29843g.
- ATP_C10H16N5O13P3 + L-methionine_C5H11NO2S + tRNA(Met), mitchondrial → AMP_C10H14N5O7P + diphosphate_H4O7P2 + Met-tRNA(Met)_C20H30N6O11PSR(C5H8O6PR)n in the mitochondrion. methionyl-tRNA synthetase (EC 6.1.1.10), encoded by YALI0D03619g.
- ATP_C10H16N5O13P3 + L-phenylalanine_C9H11NO2 + tRNA(Phe) → AMP_C10H14N5O7P + diphosphate_H4O7P2 + Phe-tRNA(Phe)_C19H26NO11PR2(C5H8O6PR)n in the cytoplasm. phenylalanyl-tRNA synthetase (EC 6.1.1.20), encoded by YALI0E22979g and YALI0D16643g.
- ATP_C10H16N5O13P3 + L-phenylalanine_C9H11NO2 + tRNA(Phe), mitchondrial → AMP_C10H14N5O7P + diphosphate_H4O7P2 + Phe-tRNA(Phe)_C19H26NO11PR2(C5H8O6PR)n in the mitochondrion. phenylalanyl-tRNA synthetase (EC 6.1.1.20), encoded by YALI0C18535g.
- ATP_C10H16N5O13P3 + L-proline_C5H9NO2 + tRNA(Pro) → H+_p+1 + AMP_C10H14N5O7P + diphosphate_H4O7P2 + Pro-tRNA(Pro)_RC5H8NO in the cytoplasm. prolyl-tRNA synthetase (EC 6.1.1.15), encoded by YALI0E05027g.
- ATP_C10H16N5O13P3 + L-serine_C3H7NO3 + tRNA(Ser) → AMP_C10H14N5O7P + diphosphate_H4O7P2 + Ser-tRNA(Ser)_C13H22NO12PR2(C5H8O6PR)n in the cytoplasm. seryl-tRNA synthetase (EC 6.1.1.11), encoded by YALI0B05918g or YALI0F02629g.
- ATP_C10H16N5O13P3 + L-threonine_C4H9NO3 + tRNA(Thr) → AMP_C10H14N5O7P + diphosphate_H4O7P2 + Thr-tRNA(Thr)_C14H24NO12PR2(C5H8O6PR)n in the cytoplasm. threonyl-tRNA synthetase (EC 6.1.1.3), encoded by YALI0A09427g or YALI0F11231g.
- ATP_C10H16N5O13P3 + L-threonine_C4H9NO3 + tRNA(Thr), mitchondrial → AMP_C10H14N5O7P + diphosphate_H4O7P2 + Thr-tRNA(Thr)_C14H24NO12PR2(C5H8O6PR)n in the mitochondrion. threonyl-tRNA synthetase (EC 6.1.1.3), encoded by YALI0A09427g or YALI0F11231g.
- ATP_C10H16N5O13P3 + L-tyrosine_C9H11NO3 + tRNA(Tyr) → AMP_C10H14N5O7P + diphosphate_H4O7P2 + Tyr-tRNA(Tyr)_RC9H10NO2 in the cytoplasm. tyrosyl-tRNA synthetase (EC 6.1.1.1), encoded by YALI0C15224g.
- ATP_C10H16N5O13P3 + L-tyrosine_C9H11NO3 + tRNA(Tyr), mitchondrial → AMP_C10H14N5O7P + diphosphate_H4O7P2 + Tyr-tRNA(Tyr)_RC9H10NO2 in the mitochondrion. tyrosyl-tRNA synthetase (EC 6.1.1.1), encoded by YALI0E29139g.

Genes: YALI0B04180g, YALI0E17985g, YALI0E05005g, YALI0E04939g, YALI0D22264g, YALI0F26433g, YALI0D15268g, YALI0C03674g, YALI0E28468g, YALI0E17919g, YALI0E14597g, YALI0E13123g, YALI0F16291g, YALI0D23639g, YALI0F29843g, YALI0D03619g, YALI0E22979g, YALI0D16643g, YALI0C18535g, YALI0E05027g, YALI0B05918g, YALI0F02629g, YALI0A09427g, YALI0F11231g, YALI0C15224g, YALI0E29139g